Retinoid metabolism disease events

Organism: Homo sapiens
Source: Reactome R-HSA-6809583

Retinol binding protein (RBP4) delivers all-trans-retinol (atROL) from liver stores to peripheral tissues. Defects in RBP4 cause retinol-binding protein deficiency (RBP deficiency, MIM:180250), causing night vision problems and a typical 'xerophthalmic fundus' with progressive atrophy of the retinal pigment epithelium (RPE) (Seeliger et al. 1999, Biesalski et al. 1999).
PMID: 9888420, 10232633

Parent pathway: Diseases associated with visual transduction

Steps:

1. Defective RBP4 does not bind atROL
Failed reaction: it does not take place, and no products form. Normal inputs: RBP4 mutants + atROL
Takes place in: extracellular region
Retinol binding protein (RBP4) delivers all-trans-retinol (atROL) from liver stores to peripheral tissues. Defects in RBP4 cause retinol-binding protein deficiency (RBP deficiency, MIM:180250), causing night vision problems and a typical 'xerophthalmic fundus' with progressive atrophy of the retinal pigment epithelium (RPE). Two missense mutations have been found to cause RBP deficiency, I45N and G75D (Seeliger et al. 1999, Biesalski et al. 1999).
Where:
  RBP4 mutants = any of RBP4 G75D, RBP4 I41N
  atROL = all-trans-retinol
PMID: 9888420, 10232633

Participating genes (1): RBP4